EC 1.14.13.7: phenol 2-monooxygenase (NADPH)

Reaction catalysed:
- phenol + NADPH + O2 + H(+) = catechol + NADP(+) + H2O
Other names: phenol hydroxylase; phenol o-hydroxylase
Comments:
- The enzyme from the fungus Trichosporon cutaneum has a broad substrate specificity, and has been reported to catalyze the hydroxylation of a variety of substituted phenols, such as fluoro-, chloro-, amino- and methyl-phenols and also dihydroxybenzenes. cf. EC 1.14.14.20.
Class: Oxidoreductases (EC 1.-.-.-) > Acting on paired donors, with incorporation or reduction of molecular oxygen. The oxygen incorporated need not be derived from O2 (EC 1.14.-.-) > With NADH or NADPH as one donor, and incorporation of one atom of oxygen (EC 1.14.13.-)
Rhea reactions: phenol + NADPH + O2 + H(+) = catechol + NADP(+) + H2O (RHEA:17061)
Cofactors recorded on its proteins: FAD (4), [2Fe-2S] cluster (1)
Pathways recorded on its proteins:
- Aromatic compound metabolism; phenol degradation (4)

Swiss-Prot proteins (4 in 4 organisms):
- Acinetobacter pittii (strain PHEA-2): mphP (Q7WTJ2)
- Cutaneotrichosporon cutaneum (Yeast) (Trichosporon cutaneum): P15245
- Pseudomonas sp. (strain EST1001): pheA (P31020)
- Ralstonia pickettii (Burkholderia pickettii): tbuD (Q01551)
